EC 2.3.1.n5: glycerol-3-phosphate acyltransferase (acyl-[acyl-carrier-protein]-transferring)

Class: Transferases (EC 2.-.-.-) > Acyltransferases (EC 2.3.-.-) > Transferring groups other than amino-acyl groups (EC 2.3.1.-)
Reaction catalysed:
- a fatty acyl-[ACP] + sn-glycerol 3-phosphate = a 1-acyl-sn-glycero-3-phosphate + holo-[ACP]
Rhea reactions: a fatty acyl-[ACP] + sn-glycerol 3-phosphate = a 1-acyl-sn-glycero-3-phosphate + holo-[ACP] (RHEA:42300)
Pathways recorded on its proteins:
- Lipid metabolism; phospholipid metabolism (42)
- Phospholipid metabolism; CDP-diacylglycerol biosynthesis; CDP-diacylglycerol from sn-glycerol 3-phosphate (2)

Swiss-Prot proteins (44 in 43 organisms):
- Cucurbita moschata (Winter crookneck squash) (Cucurbita pepo var. moschata): ATS1 (Q9FEQ0), ATS1 (P10349)
- Escherichia coli (strain 55989 / EAEC): plsY (B7LGZ5)
- Escherichia coli (strain ATCC 8739 / DSM 1576 / NBRC 3972 / NCIMB 8545 / WDCM 00012 / Crooks): plsY (B1IRQ7)
- Escherichia coli (strain K12 / DH10B): plsY (B1XG64)
- Escherichia coli (strain K12 / MC4100 / BW2952): plsY (C4ZQX6)
- Escherichia coli (strain K12): plsY (P60782)
- Escherichia coli (strain SE11): plsY (B6I430)
- Escherichia coli (strain SMS-3-5 / SECEC): plsY (B1LF51)
- Escherichia coli (strain UTI89 / UPEC): plsY (Q1R6S2)
- Escherichia coli O127:H6 (strain E2348/69 / EPEC): plsY (B7UIW7)
- Escherichia coli O139:H28 (strain E24377A / ETEC): plsY (A7ZRU0)
- Escherichia coli O157:H7: plsY (P60784)
- Escherichia coli O157:H7 (strain EC4115 / EHEC): plsY (B5YR99)
- Escherichia coli O17:K52:H18 (strain UMN026 / ExPEC): plsY (B7ND48)
- Escherichia coli O1:K1 / APEC: plsY (A1AFY1)
- Escherichia coli O45:K1 (strain S88 / ExPEC): plsY (B7MAZ5)
- Escherichia coli O6:H1 (strain CFT073 / ATCC 700928 / UPEC): plsY (P60783)
- Escherichia coli O6:K15:H31 (strain 536 / UPEC): plsY (Q0TD47)
- Escherichia coli O7:K1 (strain IAI39 / ExPEC): plsY (B7NJS2)
- Escherichia coli O8 (strain IAI1): plsY (B7LZK9)
- Escherichia coli O81 (strain ED1a): plsY (B7N0K9)
- Escherichia coli O9:H4 (strain HS): plsY (A8A4L4)
- Escherichia fergusonii (strain ATCC 35469 / DSM 13698 / CCUG 18766 / IAM 14443 / JCM 21226 / LMG 7866 / NBRC 102419 / NCTC 12128 / CDC 0568-73): plsY (B7LQD7)
- Salmonella agona (strain SL483): plsY (B5F6A3)
- Salmonella arizonae (strain ATCC BAA-731 / CDC346-86 / RSK2980): plsY (A9MPV6)
- Salmonella choleraesuis (strain SC-B67): plsY (Q57JQ2)
- Salmonella dublin (strain CT_02021853): plsY (B5FHU2)
- Salmonella enteritidis PT4 (strain P125109): plsY (B5QZ43)
- Salmonella gallinarum (strain 287/91 / NCTC 13346): plsY (B5REG5)
- Salmonella heidelberg (strain SL476): plsY (B4TI58)
- Salmonella newport (strain SL254): plsY (B4T677)
- Salmonella paratyphi A (strain AKU_12601): plsY (B5BG18)
- Salmonella paratyphi A (strain ATCC 9150 / SARB42): plsY (Q5PC79)
- Salmonella paratyphi B (strain ATCC BAA-1250 / SPB7): plsY (A9N5Y5)
- Salmonella schwarzengrund (strain CVM19633): plsY (B4TVU1)
- Salmonella typhi: plsY (P67162)
- Salmonella typhimurium (strain LT2 / SGSC1412 / ATCC 700720): plsY (P67161)
- Shigella boydii serotype 18 (strain CDC 3083-94 / BS512): plsY (B2U1G3)
- Shigella boydii serotype 4 (strain Sb227): plsY (Q31WX6)
- Shigella dysenteriae serotype 1 (strain Sd197): plsY (Q32BQ6)
- Shigella flexneri: plsY (P59252)
- Shigella flexneri serotype 5b (strain 8401): plsY (Q0T0K4)
- Shigella sonnei (strain Ss046): plsY (Q3YXI3)
